EXOSC8: pathway-derived functional interactions
Reactome functional interaction network. Organism: Homo sapiens.

- EXOSC8 acts on [catalysis] BMS1, DCAF13, DDX47, DDX49, DDX52, DHX37, EMG1, FBL, FCF1, HEATR1, IMP3, IMP4, KRR1, MPHOSPH10, NOC4L, NOL11, NOL6, NOP14, NOP56, NOP58, PDCD11, PWP2, RCL1, RPS14, RPS2, RPS6, RPS7, RPS9, RRP36, RRP7A, RRP9, SNU13, TBL3, UTP11, UTP14A, UTP15, UTP18, UTP20, UTP25, UTP3, UTP4, UTP6, WDR3, WDR36, WDR43, WDR46, WDR75.
- EXOSC8 inhibits (-) and is acted on by [activation, inhibition] ATF4.
- EXOSC8 is acted on by [activation, same complex, shared input] MTREX.
- EXOSC8 is acted on by [activation, same complex] EXOSC10, EXOSC5.
- EXOSC8 is functionally linked, without direction, to [same complex, shared input] DCP1A, DCP2, KHSRP, NCBP1, NCBP2, PABPN1, PAPOLG, PARN, RBM26, RBM27, RBM7, SRRT, TNPO1, XRN1, YTHDC1, YTHDC2, ZC3H18, ZC3H3, ZC3H4, ZCCHC8, ZFC3H1, ZFP36, ZFP36L1.
- EXOSC8 is functionally linked, without direction, to [same complex] C1D, DIS3, EXOSC1, EXOSC2, EXOSC3, EXOSC4, EXOSC6, EXOSC7, EXOSC9, HBS1L, MPHOSPH6, SKIC2, SKIC3, SKIC8, TENT4A, TENT4B, ZCCHC7.